Reactions of EC class 3.13.2 outside named pathways (BKMS-react)

- S-adenosyl-L-methionine hydrolase (L-homoserine-forming) (EC 3.13.2.2): S-adenosyl-L-methionine + H2O = L-homoserine + S-methyl-5'-thioadenosine
   note: natural substrates
   ids: KEGG R00175; MetaCyc ADENOSYLMETHIONINE-HYDROLASE-RXN; BRENDA BR26097
- (R)-S-adenosyl-L-methionine hydrolase (adenosine-forming) (EC 3.13.2.3): (R)-S-adenosyl-L-methionine + H2O = adenosine + L-methionine
   note: natural substrates
   ids: MetaCyc RXN-19155; BRENDA BR52423
- inosylhomocysteinase (EC 3.13.2.B1): S-inosyl-L-homocysteine + H2O = inosine + L-homocysteine
   note: natural substrates
   ids: MetaCyc RXN-20698; SABIO-RK 14986; BRENDA BR53052
- S-adenosyl-L-methionine hydrolase (L-homoserine-forming) (EC 3.13.2.2): S-methylmethionine + H2O = L-homoserine + dimethylsulfide
   note: natural substrates
   ids: MetaCyc RXN-19156; BRENDA BS364744